MNXR154975: Production of Dodecenoylcarnitine

Reaction: (2E)-dodecenoyl-CoA + (R)-carnitine = O-[(5Z)-dodecenoyl]carnitine + CoA
Mass and charge balanced.
Compounds:
- (2E)-dodecenoyl-CoA (MNXM1104661; chebi:57330), C33H52N7O17P3S, charge -4, SMILES CCCCCCCCC/C=C/C(=O)SCCNC(=O)CCNC(=O)[C@H](O)C(C)(C)COP(=O)([O-])OP(=O)([O-])OC[C@H]1O[C@@H](N2C=NC3=C2N=CN=C3N)[C@H](O)[C@@H]1OP(=O)([O-])[O-]
- (R)-carnitine (MNXM1105737; chebi:16347), C7H15NO3, charge 0, SMILES C[N+](C)(C)C[C@H](O)CC(=O)[O-]
- O-[(5Z)-dodecenoyl]carnitine (MNXM158861; chebi:73053), C19H35NO4, charge 0, SMILES CCCCCC/C=C\CCCC(=O)OC(CCC(=O)[O-])[N+](C)(C)C
- CoA (MNXM727276; chebi:57287), C21H32N7O16P3S, charge -4, SMILES CC(C)(COP(=O)([O-])OP(=O)([O-])OC[C@H]1O[C@@H](N2C=NC3=C2N=CN=C3N)[C@H](O)[C@@H]1OP(=O)([O-])[O-])[C@@H](O)C(=O)NCCC(=O)NCCS

The same reaction in each source database:
- BiGG C121CPT1 (Production of Dodecenoylcarnitine): Coenzyme A + Dodecenoyl Carnitine = L-Carnitine + Trans-Dodec-2-enoyl-CoA
